Relations of Homo sapiens CCR10 in Comparative Toxicogenomics Database, through Pathway Commons
This database curates links between chemicals and genes. Its gene-to-gene pairs are inferred by rule, often only because both genes are linked to the same chemical, so the cited papers may not show a direct effect.

CCR10 changes the state of ALG2 [PMID 12055238, 18997320]; ALOX5 [PMID 7577949, 12055238]; ALPP [PMID 12055238, 16815919]; ANXA5 [PMID 11578147, 12055238, 16076491]; AOC1 [PMID 12055238, 12072962]; BID [PMID 12055238, 19284563]; CALM1 [PMID 12055238, 15381065, 15628869]; CAPN1 [PMID 12055238, 31398423]; CASR [PMID 12055238]; CDK5R1 [PMID 12055238, 18242949]; CP [PMID 12055238, 17242517]; F8 [PMID 11513607, 12055238]; GABBR1 [PMID 12055238, 15627515]; GABBR2 [PMID 12055238, 15627515]; GAST [PMID 9277405, 12055238]; IL1B [PMID 12055238, 21320518]; IL2 [PMID 12055238, 21320518]; ITGB1BP2 [PMID 12055238, 23184943]; ITIH1 [PMID 12055238, 16768462]; ITIH2 [PMID 12055238, 16768462]; MARCO [PMID 12055238, 18836211]; MGP [PMID 12055238, 18369157]; MMP2 [PMID 12055238, 22314268]; MMP9 [PMID 12055238, 22314268]; OCLN [PMID 11054866, 12055238].
CCR10 changes the state of PCDH19 [PMID 12055238, 18469813]; PRL [PMID 6197504, 12055238]; PRLR [PMID 6197504, 12055238]; PTK2 [PMID 10640419, 11054866, 12055238, 29803841]; RYR1 [PMID 12055238, 15381065, 15628869]; S100A13 [PMID 12055238, 16766622]; S100A2 [PMID 12055238, 17239974]; S100A8 [PMID 12055238, 17050004]; S100A9 [PMID 12055238, 17050004]; SOD1 [PMID 12055238]; SUGT1 [PMID 12055238, 23184943]; TJP1 [PMID 11054866, 12055238]; TNFAIP6 [PMID 12055238, 16768462]; TNNC1 [PMID 12055238, 18212018]; UMOD [PMID 12055238, 35263610]; WNT5A [PMID 12055238, 24658506].
CCR10 controls production of Ca ++ [PMID 12055238].
CCR10 is affected by 4,4'-sulfonyldiphenol [PMID 31601247]; N(alpha)-methyl-L-tryptophan [PMID 31054353]; S-(1,2-dichlorovinyl)-L-cysteine [PMID 35811015]; acrylamide [PMID 32763439]; aflatoxin B1 [PMID 27153756]; benzo[a]pyrene [PMID 27901495]; cisplatin [PMID 27392435]; entinostat [PMID 27188386]; lipopolysaccharide [PMID 35811015]; niclosamide [PMID 36318118].